Defective SLC9A6 causes X-linked, syndromic mental retardation,, Christianson type (MRXSCH)

Organism: Homo sapiens
Source: Reactome R-HSA-5619092

SLC9A6 encodes the sodium/hydrogen exchanger 6 NHE6, a protein ubiquitously expressed but most abundant in mitochondria-rich tissues such as brain, skeletal muscle and heart. It is located on endosomal membranes and thought to play a housekeeping role in pH homeostasis in early endosomes. It mediates the electroneutral exchange of protons for Na+ and K+ across the early and recycling endosome membranes. Defects in SLC9A6 can cause mental retardation, X-linked, syndromic, Christianson type (MRXSCH; MIM:300243), a syndrome characterised by profound mental retardation, epilepsy, ataxia and microcephaly. MRXSCH shows phenotypic overlap with Angelman syndrome (Gilfillan et al. 2008, Schroer et al. 2010, Kondapalli et al. 2014).
Evidence (PubMed): 25002837, 18342287, 20949524

Parent pathway: SLC transporter disorders

Steps:

Step 1: Defective SLC9A6 does not exchange Na+ for H+ across the early endosome membrane
Failed reaction: it does not take place, and no products form. Normal inputs: H+ [early endosome lumen] + Na+ [cytosol]
Defective catalyst: SLC9A6 mutants [early endosome membrane], lacking its normal sodium:proton antiporter activity
SLC9A6 encodes the sodium/hydrogen exchanger 6 NHE6, a protein ubiquitously expressed but most abundant in mitochondria-rich tissues such as brain, skeletal muscle and heart. It is located on endosomal membranes and thought to play a housekeeping role in pH homeostasis in early endosomes. It mediates the electroneutral exchange of protons for Na+ and K+ across the early and recycling endosome membranes. Defects in SLC9A6 can cause mental retardation, X-linked, syndromic, Christianson type (MRXSCH; MIM:300243), a syndrome characterised by profound mental retardation, epilepsy, ataxia and microcephaly. Mutations in SLC9A6 causing MRXSCH include 255-256del, R468*, H171fs*60, 338-340del and E547* (Gilfillan et al. 2008, Roxrud et al. 2009, Garbern et al. 2010, Schuurs-Hoeijmakers et al. 2013).
Where:
  SLC9A6 mutants = any of SLC9A6 E255_S256del, SLC9A6 338-340del, SLC9A6 E547*, SLC9A6 H171fs*60, SLC9A6 R468*
  SLC9A6 E255_S256del: with Deletion of residues 255 to 256
  SLC9A6 338-340del: with Deletion of residues 338 to 340
  SLC9A6 H171fs*60: with Replacement of residues 171 to 229
Evidence (PubMed): 20395263, 18342287, 24123876, 19619532

Members (1): SLC9A6